Organism: Homo sapiens

Causal relations, from stimulus to outcome:
1. GF (protein family: EREG, ANGPT2, FGF10, FGF16, VEGFD, EFNA2, FGF17, FGF18, FGF19, PDGFB, EGF, TGFA, NGF, INS, IGF2, PDGFA, IGF1, FGF1, FGF4, FGF2, CSF1, FGF6, FGF3, FGF5, HGF, AREG, VEGFA, NTF3, EFNA1, KITLG, FGF7, BDNF, FGF9, NTF4, PGF, VEGFB, VEGFC, FLT3LG, EFNA3, EFNA4, EFNA5, FGF8, ANGPT1, PDGFD, FGF23, FGF22, FGF20, PDGFC, FGF21, ANGPT4) [extracellular] up-regulates the activity of RTKs (protein family) [receptor] by binding.
  Evidence (PMID 17306385; Homo sapiens): Multiple growth- and differentiation-inducing polypeptide factors bind to and activate transmembrane receptors tyrosine kinases (RTKs), to instigate a plethora of biochemical cascades culminating in regulation of cell fate.
2. RTKs (protein family: MUSK, EGFR, ERBB2, NTRK1, INSR, CSF1R, RET, IGF1R, MET, ROS1, PDGFRB, KIT, FGFR1, INSRR, PDGFRA, FLT1, EPHA1, FGFR2, ERBB3, FGFR4, FGFR3, EPHA2, EPHA3, EPHA8, EPHB2, LTK, AXL, RYK, TIE1, FLT4, KDR, FLT3, EPHB3, EPHA5, EPHB4, EPHB1, EPHA4, ROR1, ROR2, TEK, MST1R, TYRO3, DDR1, MERTK, PTK7, ERBB4, EPHA7, NTRK3, NTRK2, DDR2, AATK, LMTK2, EPHA6, ALK) [receptor] up-regulates the activity of PI3K (complex) by binding.
  Evidence (PMID 17306385; Homo sapiens): Another phospholipid modifying signaling pathway activated by RTKs is the PI3K pathway. This heterodimeric enzyme comprises two subunits, the p85 regulatory subunit harboring two SH2 domains, and the p110 catalytic subunit. PI3K activation may be achieved by binding of its p85 regulatory subunit to an activated receptor. Alternatively, RTK signaling may activate the small G protein Ras, which in turn recruits PI3K to the plasma membrane and induces a stimulatory conformational change in the lipid kinase
3. RTKs (protein family) [receptor] up-regulates the activity of GRB2 by binding.
  Evidence (PMID 17306385; Homo sapiens): The adaptor protein Grb2 can bind with activated RTKs through an SH2 domain-phosphotyrosine interaction, while through the SH3 domain (a binding domain specific to proline-rich sequences) Grb2 interacts with the guanine nucleotide exchange factor, Sos.
4. GRB2 (Growth factor receptor-bound protein 2) up-regulates the activity of SOS1 by relocalization.
  Evidence (PMID 10570290; Homo sapiens, U-937 cell; GRB2 associated guanine nucleotide exchange factor Sos activates Ras through the exchange of GDP for GTP): Grb2 binds and activates sos, which then activates ras, and this activates p110 independently of p85.
5. PI3K (complex: PIK3R1, PIK3CA) up-regulates the quantity of PIP3 (small molecule) [receptor] by chemical modification.
  Evidence (PMID 24647478; Homo sapiens): Stimulation of tyrosine kinase receptors initiates a signaling cascade that activates pi3k. Activated pi3k uses pip2 to generate pip3, 24647478
6. PIP3 (small molecule) [receptor] up-regulates the activity of PDPK1 by relocalization.
  Evidence (PMID 9637919; Chlorocebus aethiops): In response to PDGF, binding of ptdlns (3,4,5)p3 and/or ptdlns(3,4)p2 to the PH domain of PDK-1 causes its translocation to the plasma membrane where it co-localises with PKB, significantly contributing to the scale of PKB activation.
  Evidence (PMID 21798082; Homo sapiens): Pip3 acts in turn as a docking site for two kinases, phosphoinositide-dependent kinase 1 (PDK1) and AKT, and the subsequent phosphorylation of AKT at serine 308 by PDK1, leading to AKT activation.
7. PIP3 (small molecule) [receptor] up-regulates the activity of PDPK1 by chemical activation.
  Evidence (PMID 19951971; Homo sapiens): PIP3 recruits PDK1 and AKT to the plasma membrane, where PDK1 phosphorylates AKT on Thr308 in the activation loop of the kinase domain.
8. PIP3 (small molecule) [receptor] up-regulates the activity of AKT (protein family) by relocalization.
  Evidence (PMID 23633519; Homo sapiens, prostate gland cancer cell): Akt is a serine-threonine protein kinase that plays important roles in cell growth, proliferation and apoptosis. It is activated after binding to phosphatidylinositol phosphates pips) with phosphate groups at positions 3,4 and 3,4,5 on the inositol ring.
9. SOS1 (Son of sevenless homolog 1) up-regulates the activity of HRAS as a guanine nucleotide exchange factor.
  Evidence (PMID 23132018; Homo sapiens): The enhancement of H-Ras GTP levels induced by oncogenic K-Ras was abrogated when the expression of endogenous Sos was suppressed, implicating Sos as an essential intermediate in the cross talk between oncogenic K-Ras and WT H-Ras.
10. PDPK1 (3-phosphoinositide-dependent protein kinase 1) up-regulates the activity of AKT (protein family) by phosphorylation at Thr308 (KDGATMKtFCGTPEY).
  Evidence (PMID 15718470; Homo sapiens): Akt/PKB activation requires the phosphorylation of Thr308 in the activation loop by the phosphoinositide-dependent kinase 1 (PDK1) and Ser473 within the carboxyl-terminal hydrophobic motif by an unknown kinase.
  Evidence (PMID 15743829; Homo sapiens): 3-phosphoinositide-dependent kinase 1 (PDK1) phosphorylates the activation loop of a number of protein serine/threonine kinases of the AGC kinase superfamily, including protein kinase B (PKB; also called Akt),
  Evidence (PMID 12808134; Mus musculus): Akt1 and akt2 are phosphorylated and activated by the protein kinase pdk1 at thr-308 or thr-309, respectively, in the activation t-loop, and further activation occurs through phosphorylation at ser-473 or ser-474, respectively. In this paper, we demonstrate that this is indeed the case, and report the purification and initial characterization of a 3 phosphoinositide-dependent protein kinase, pdk1, which activates pkb by phosphorylating it at thr308. Akt is directly phosphorylated and activated by pdk1. Akt/pkb activation requires the phosphorylation of thr308 in the activation loop by the phosphoinositide-dependent kinase 1 (pdk1).
11. HRAS (GTPase HRas) up-regulates BRAF by binding.
  Evidence (PMID 18098337; Homo sapiens): BRAF kinase is a downstream target of KRAS and activates the MAPK pathway.
  Evidence (PMID 7706312; Mus musculus, NIH-3T3 cell): Association of B-Raf with immobilized Ras occurred independently of prior stimulation of cells with serum, suggesting that primarily the production of GTP-Ras by mitogen stimulation is critical for the formation of B-Raf_GTP-Ras complexes.
12. AKT (protein family: AKT1, AKT2, AKT3) up-regulates Survival (phenotype) (indirect).
  Evidence (PMID 16288293; Homo sapiens): Akt promotes both cell growth and cell survival by inactivating its downstream substrates including GSK3, BAD, FOXO and TSC2.
13. BRAF (Serine/threonine-protein kinase B-raf) up-regulates the activity of MEK1/2 (protein family) by phosphorylation.
  Evidence (PMID 21900390; Homo sapiens): BRAFV600E has been shown to initiate thyroid follicular cell transformation. The BRAFV600E mutation disrupts the hydrophobic interaction, enabling the BRAF kinase to fold into a catalytically active formation, resulting in an almost 500-fold increase in kinase activity. Mutant BRAF can dimerize and activate MEK without Ras activation.
  Evidence (PMID 8131746; Mus musculus): Activation of mek family kinases requires phosphorylation of two conserved ser/thr residueserine residues 218 and 222 of human mek1 are the primary sites for phosphorylation by c-raf.
14. MEK1/2 (protein family: MAP2K2, MAP2K1) up-regulates ERK1/2 (protein family) by phosphorylation.
  Evidence (PMID 11971971; Homo sapiens): Mapk1 is phosphorylated by map2k1/mek1 and map2k2/mek2 on thr-185 and tyr-187 in response to external stimuli like insulin or ngf. Both phosphorylations are required for activity.
15. ERK1/2 (protein family: MAPK3, MAPK1) up-regulates Proliferation (phenotype) (indirect).
  Evidence (PMID 24743741; Homo sapiens): Activation of PDGFRα stimulates proliferation of PDGFRα(+) cells through PI3K-Akt and MEK2-MAPK signaling pathways, and aberrant accumulation of PDGFRα(+) cells was conspicuous in muscles of patients with both genetic and non-genetic muscle diseases.
  Evidence (PMID 20219869; Mus musculus): Furthermore, stimulation of myoblasts with CCL2, CCL3, or CCL4 was sufficient to induce phosphorylation and activation of ERK1/2. This outcome may be functionally important because ERK1/2 activation is a component of the pathway through which many mitogenic growth factors can stimulate cell proliferation.
  Evidence (PMID 19819937; Homo sapiens): In addition to the JAK2–STAT5 pathway, the Ras GTPase–extracellular signal-regulated kinase (Ras–ERK) pathway has also been implicated in signaling of IL-5 and is important for IL-5-dependent cell survival, proliferation and differentiation of eosinophils.

Genes: AKT1, AKT2, AKT3, ALK, ANGPT1, ANGPT2, ANGPT4, AREG, AXL, BDNF, BRAF, CSF1, CSF1R, DDR1, DDR2, EFNA1, EFNA2, EFNA3, EFNA4, EFNA5, EGF, EGFR, EPHA1, EPHA2, EPHA3, EPHA4, EPHA5, EPHA6, EPHA7, EPHA8, EPHB1, EPHB2, EPHB3, EPHB4, ERBB2, ERBB3, ERBB4, EREG, FGF1, FGF10, FGF16, FGF17, FGF18, FGF19, FGF2, FGF20, FGF21, FGF22, FGF23, FGF3, FGF4, FGF5, FGF6, FGF7, FGF8, FGF9, FGFR1, FGFR2, FGFR3, FGFR4, FLT1, FLT3, FLT3LG, FLT4, GRB2, HGF, HRAS, IGF1, IGF1R, IGF2, INS, INSR, INSRR, KDR, KIT, KITLG, LMTK1, LMTK2, LTK, MAP2K1, MAP2K2, MAPK1, MAPK3, MERTK, MET, MST1R, MUSK, NGF, NTF3, NTF4, NTRK1, NTRK2, NTRK3, PDGFA, PDGFB, PDGFC, PDGFD, PDGFRA, PDGFRB, PDPK1, PGF, PIK3CA, PIK3R1, PTK7, RET, ROR1, ROR2, ROS1, RYK, SOS1, TEK, TGFA, TIE1, TYRO3, VEGFA, VEGFB, VEGFC, VEGFD

Pathway: RTKs in cancer
SIGNOR pathway: SIGNOR-RS